# LHB
Organism: Homo sapiens
Protein name: Lutropin subunit beta

Receptors in cell-cell communication lists:
- LHCGR (Lutropin-choriogonadotropic hormone receptor): listed by CellChatDB (via LIANA), CellChatDB v2, CellPhoneDB (via LIANA), CellPhoneDB v5, CellTalkDB, Cellinker (via LIANA), ConnectomeDB2025, Guide to Pharmacology (via LIANA), HPMR (via LIANA), LIANA consensus, LRdb, NicheNet v1, NicheNet v2, OmniPath ligrecextra, Pavlicev 2017, Qiao 2014, Ramilowski 2015, connectomeDB2020, iTALK; LHB signalling; secreted signaling; KEGG: hsa04080; ligand-receptor; secreted ligand; literature supported; stimulation; PMID 1922095, 3470775, 12727981, 10446903
- ADCYAP1R1 (Pituitary adenylate cyclase-activating polypeptide type I receptor): listed by CellTalkDB, LIANA consensus, LRdb, NicheNet v1, NicheNet v2, OmniPath ligrecextra; predicted; PMID 32196115
- ADRB2 (Beta-2 adrenergic receptor): listed by CellTalkDB, LIANA consensus, LRdb, NicheNet v1, NicheNet v2, OmniPath ligrecextra; predicted; PMID 32196115
- ADRB3 (Beta-3 adrenergic receptor): listed by CellTalkDB, LIANA consensus, LRdb, NicheNet v1, NicheNet v2, OmniPath ligrecextra; predicted; PMID 32196115
- GPR20 (G protein-coupled receptor 20): listed by CellTalkDB, LIANA consensus, LRdb, NicheNet v1, NicheNet v2, OmniPath ligrecextra; predicted; PMID 32196115
- GPR84 (G protein-coupled receptor 84): listed by CellTalkDB, LIANA consensus, LRdb, NicheNet v1, NicheNet v2, OmniPath ligrecextra; predicted; PMID 32196115
- PTH1R (Parathyroid hormone/parathyroid hormone-related peptide receptor): listed by CellTalkDB, LIANA consensus, LRdb, NicheNet v1, NicheNet v2, OmniPath ligrecextra; predicted; PMID 32196115
- RAMP2 (Receptor activity-modifying protein 2): listed by CellTalkDB, LIANA consensus, LRdb, NicheNet v1, NicheNet v2, OmniPath ligrecextra; predicted; PMID 32196115
- RAMP3 (Receptor activity-modifying protein 3): listed by CellTalkDB, LIANA consensus, LRdb, NicheNet v1, NicheNet v2, OmniPath ligrecextra; predicted; PMID 32196115
- TSHR (Thyrotropin receptor): listed by CellTalkDB, LIANA consensus, LRdb, NicheNet v1, NicheNet v2, OmniPath ligrecextra; predicted; PMID 32196115
- VIPR1 (Vasoactive intestinal polypeptide receptor 1): listed by CellTalkDB, LIANA consensus, LRdb, NicheNet v1, NicheNet v2, OmniPath ligrecextra; predicted; PMID 32196115
- ADORA2A (Adenosine receptor A2a): listed by NicheNet v1; predicted
- ADORA2B (Adenosine receptor A2b): listed by NicheNet v1; predicted
- ADRB1 (Beta-1 adrenergic receptor): listed by NicheNet v1; predicted
- AVPR2 (Vasopressin V2 receptor): listed by NicheNet v1; predicted
- CALCR (Calcitonin receptor): listed by NicheNet v1; predicted
- CALCRL (Calcitonin gene-related peptide type 1 receptor): listed by NicheNet v1; predicted
- CRHR1 (Corticotropin-releasing hormone receptor 1): listed by NicheNet v1; predicted
- CRHR2 (Corticotropin-releasing hormone receptor 2): listed by NicheNet v1; predicted
- DRD1 (Dopamine receptor D1): listed by NicheNet v1; predicted
- DRD5 (Dopamine receptor D5): listed by NicheNet v1; predicted
- FSHR (Follicle-stimulating hormone receptor): listed by NicheNet v1; predicted
- GCGR (Glucagon receptor): listed by NicheNet v1; predicted
- GHRHR (Growth hormone-releasing hormone receptor): listed by NicheNet v1; predicted
- GIPR (Gastric inhibitory polypeptide receptor): listed by NicheNet v1; predicted
- GLP1R (Glucagon-like peptide 1 receptor): listed by NicheNet v1; predicted
- GLP2R (Glucagon-like peptide 2 receptor): listed by NicheNet v1; predicted
- GPBAR1 (G protein-coupled bile acid receptor 1): listed by NicheNet v1; predicted
- GPR15 (G protein-coupled receptor 15): listed by NicheNet v1; predicted
- GPR150 (Probable G protein-coupled receptor 150): listed by NicheNet v1; predicted
- GPR176 (G protein-coupled receptor 176): listed by NicheNet v1; predicted
- GPR25 (C-X-C chemokine receptor GPR25): listed by NicheNet v1; predicted
- GPR27 (Probable G protein-coupled receptor 27): listed by NicheNet v1; predicted
- GPR45 (Probable G protein-coupled receptor 45): listed by NicheNet v1; predicted
- GPR83 (G protein-coupled receptor 83): listed by NicheNet v1; predicted
- HRH2 (Histamine H2 receptor): listed by NicheNet v1; predicted
- HTR4 (5-hydroxytryptamine receptor 4): listed by NicheNet v1; predicted
- HTR6 (5-hydroxytryptamine receptor 6): listed by NicheNet v1; predicted
- HTR7 (5-hydroxytryptamine receptor 7): listed by NicheNet v1; predicted
- MC1R (Melanocyte-stimulating hormone receptor): listed by NicheNet v1; predicted
- MC2R (Adrenocorticotropic hormone receptor): listed by NicheNet v1; predicted
- MC3R (Melanocortin receptor 3): listed by NicheNet v1; predicted
- MC4R (Melanocortin receptor 4): listed by NicheNet v1; predicted
- MC5R (Melanocortin receptor 5): listed by NicheNet v1; predicted
- NPSR1 (Neuropeptide S receptor): listed by NicheNet v1; predicted
- PTGDR (Prostaglandin D2 receptor): listed by NicheNet v1; predicted
- PTGER2 (Prostaglandin E2 receptor EP2 subtype): listed by NicheNet v1; predicted
- PTGER4 (Prostaglandin E2 receptor EP4 subtype): listed by NicheNet v1; predicted
- PTGIR (Prostacyclin receptor): listed by NicheNet v1; predicted
- PTH2R (Parathyroid hormone 2 receptor): listed by NicheNet v1; predicted
- RAMP1 (Receptor activity-modifying protein 1): listed by NicheNet v1; predicted
- RXFP1 (Relaxin receptor 1): listed by NicheNet v1; predicted
- RXFP2 (Relaxin receptor 2): listed by NicheNet v1; predicted
- SCTR (Secretin receptor): listed by NicheNet v1; predicted
- TAAR1 (Trace amine-associated receptor 1): listed by NicheNet v1; predicted
- VIPR2 (Vasoactive intestinal polypeptide receptor 2): listed by NicheNet v1; predicted